MCAT (Homo sapiens): relations recorded in Comparative Toxicogenomics Database

MCAT is affected by GW 4064 [PMID 30611723]; Lactic Acid [PMID 30851411]; benzo[a]pyrene diol epoxide I [PMID 19150397]; cadmium atom [PMID 35301059]; copper(II) sulfate [PMID 19549813]; doxorubicin [PMID 26873546, 29803840]; glycidyl methacrylate [PMID 36641056]; isotretinoin [PMID 20436886]; ivermectin [PMID 32959892]; oleic acid [PMID 30611723]; paracetamol [PMID 21420995, 26690555]; perfluorooctane-1-sulfonic acid [PMID 27153767]; perfluorooctanoic acid [PMID 26879310]; ribonucleotide; valproic acid [PMID 23179753, 29154799, 29501571].